Aclacinomycin biosynthesis in Streptomyces purpurascens

Class: Antibiotic biosynthesis

Member: Aclacinomycin 10-hydroxylase RdmB, gene rdmB, UniProt Q54527, EC 4.1.1.-, 2.1.1.-
  15-demethylaclacinomycin T + AH2 + O2 => 10-decarboxymethylaclacinomycin T + A + CO2 + H2O [RHEA:45800] PMID:11004563
  10-carboxy-13-deoxycarminomycin + AH2 + O2 + H(+) = 10-hydroxy-13-deoxycarminomycin + A + CO2 + H2O [RHEA:82579] PMID:39308748
  10-hydroxy-13-deoxycarminomycin + S-adenosyl-L-methionine = 10-hydroxy-13-deoxydaunorubicin + S-adenosyl-L-homocysteine + H(+) [RHEA:82583] PMID:39308748
  Regulation: The hydroxylation reaction requires S-adenosyl-L-methionine (SAM) as a cofactor (PubMed:15548527, PubMed:39308748). S-adenosine-L-homocysteine and sinefungin (a SAM analog) can also support the decarboxylative hydroxylation activity with 10-carboxy-13-deoxycarminomycin as substrate (PubMed:39308748). SAM and its analogs are considered an essential structural ligand to maintain ternary structural integrity and the proper binding mode and orientation of electron-rich substrates during decarboxylative hydroxylation of C-10 by RdmB (PubMed:39308748).
  Function: Involved in the biosynthesis of anthracyclines, an important group of aromatic polyketide antibiotics used in cancer chemotherapy (PubMed:11004563, PubMed:15548527, PubMed:7751313, PubMed:8081500). Acts as a 10-hydroxylase to catalyze a decarboxylative hydroxylation reaction on anthracyclines (PubMed:11004563, PubMed:15548527, PubMed:36874276, PubMed:39308748). During biosynthesis of rhodomycin, it catalyzes the removal of the carboxylic group at the C-10 position of 15-demethoxy-epsilon-rhodomycin coupled to hydroxylation at the same C-10 position to yield beta-rhodomycin (PubMed:15548527). In vitro, can also catalyze the removal of the carboxylic group at the C-10 position of 15-demethoxyaclacinomycin T coupled to hydroxylation at the same C-10 position to yield 10-decarboxymethylaclacinomycin T (PubMed:11004563). It can also use 10-carboxy-13-deoxycarminomycin, an analog of 15-demethoxy-epsilon-rhodomycin, to yield 10-hydroxy-13-deoxycarminomycin (PubMed:39308748).
  Function: In addition to its hydroxylation activity, it can act in vitro as a S-adenosyl-L-methionine-dependent O-methyltransferase and catalyze the 4-O-methylation of 10-hydroxy-13-deoxycarminomycin to 10-hydroxy-13-deoxydaunorubicin (PubMed:39308748). The triglycosyl group of anthracyclines prevents the methylation reaction (PubMed:39308748).
  Evidence for the pathway: curator inference (PMID:11004563)
Member: Aclacinomycin methylesterase RdmC, gene rdmC, UniProt Q54528, EC 3.1.1.95
  aclacinomycin T + H2O = 15-demethylaclacinomycin T + methanol [RHEA:37891] PMID:11004563
